Miconazole
Cyprinus carpio, Comparative Toxicogenomics Database, MeSH D008825

Miconazole results in increased activity of protein:
- NR1I2 (PMID 28259787)
